Reaction: acetyl-CoA + 2-oxohexanedioic acid + H2O = (R)-dihomocitrate + CoA
Not balanced or not checked.

The same reaction in each source database:
- ModelSEED: H2O + Acetyl-CoA + 2-oxohexanedioic acid = CoA + H+ + (R)-(homo)2citrate

Names: alpha-ketoadipate:CoA ligase; AKACAL

Source identifiers: ModelSEED rxn10433
MetaNetX MNXR198601
